ascorbate glutathione cycle

Organism: Arabidopsis thaliana
Source: AraCyc 15.0

Reactions in order:
1. L-dehydro-ascorbate + 2 glutathione => H+ + L-ascorbate + glutathione disulfide (EC 1.8.5.1; 1.8.5.1-RXN)
   enzyme: glutathione dehydrogenase (ascorbate), encoded by AT5G16710.1, AT1G75270.1, AT1G19570.1; evidence: computational, experimental, PMID 12077129
   enzyme: glutathione dehydrogenase (ascorbate), encoded by AT5G11930.1, AT2G38270.1, AT1G28480.1, AT4G33040.1, AT3G15660.1; evidence: computational
   follows step 4
2. 2 L-ascorbate + hydrogen peroxide + 2 H+ => 2 monodehydroascorbate radical + 2 H2O (EC 1.11.1.11; RXN-3521)
   enzyme: L-ascorbate peroxidase, encoded by AT3G09640.1; evidence: author statement, computational, PMID 9144965
   enzyme: L-ascorbate peroxidase, encoded by AT1G77490.1, AT4G35970.1, AT4G32320.1, AT4G09010.3, AT1G07890.1, AT4G35000.1, AT4G08390.1; evidence: computational
   enzyme: L-ascorbate peroxidase, encoded by APX1 (AT1G07890.3); located in cytosol; evidence: author statement, computational, experimental, PMID 9291097, 15608336
   follows step 3
3. H+ + 2 monodehydroascorbate radical + NADPH => 2 L-ascorbate + NADP+ + 2 H+ (EC 1.6.5; RXN-3522)
   enzyme: monodehydroascorbate reductase (NADPH), encoded by AT3G52880.2; evidence: computational
4. 2 monodehydroascorbate radical => L-ascorbate + L-dehydro-ascorbate + H+ (RXN-3523; spontaneous)
   part of the overall reaction 2 L-ascorbate + hydrogen peroxide + H+ => L-ascorbate + L-dehydro-ascorbate + 2 H2O
   enzyme: L-ascorbate peroxidase, encoded by AT4G35970.1, AT4G09010.3, AT3G09640.1, AT4G08390.1, AT1G77490.1, AT4G32320.1, AT4G35000.1, AT1G07890.1; evidence: computational
   enzyme: L-ascorbate peroxidase, encoded by APX1 (AT1G07890.3); located in cytosol; evidence: computational
   follows step 2

Genes (17): DHAR3, AT5G11930, CXIP2, DHAR2, GRX480, AT4G33040, DHAR1, GRX4, APX2, TAPX, APX5, APX6, TL29, APX1, APX3, SAPX, MDAR1

Identifier: PWY-2261
Synonyms: removal of H2O2; hydrogen peroxide detoxification
Pathway class: Reactive Oxygen Specie Degradation
Linked pathways: L-ascorbate -> L-ascorbate biosynthesis I (L-galactose pathway)
Evidence: experimental
References: PMID 15012235, 12954611, 12223704, 11997377

Summary:
General Information:

Many metabolic processes, including respiration, photosynthetic electron transport and oxidation of glycolate in photorespiration, generate active oxygen species such as singleton oxygen and hydrogen peroxide. The toxic singleton oxygen and hydrogen peroxide can damage membrane lipids and certain enzymes and thus interrupt the cell function. The ascorbate-glutathione cycle scavenges hydrogen peroxide. In this cycle, ascorbate and glutathione are not consumed. They transfer reducing power from NADPH and reduce hydrogen peroxide to H2O. Hydrogen peroxide is reduced to H2O by ascorbate peroxidase using ascorbate, which generates monodehydroascorbate. Monodehydroascorbate is a radical. It can be reduced to ascorbate by monodehydroascorbate reductase. If not reduced rapidly, monodehydroascorbate is disproportionated into ascorbate and dehydroascorbate. Dehydroascorbate is reduced to ascorbate by dehydroascorbate reductase using reduced glutathione as the reducing agent. Oxidized glutathione is in-turn reduced by glutathione reductase using NADPH. 

The ascorbate-glutathione cycle presents in at least four different subcellular locations including the cytosol, chloroplast, mitochondrion and peroxisome. Studies of the Arabidopsis enzymes of the pathway show that the same set of enzymes, including ascorbate peroxidase, monodehydroascorbate reductase and glutathione reductase, are dual targeted to chloroplast and mitochondrion[PMID 12954611].
